Reaction: TRNA containing ribothymidine at position 54 + (6S)-5,6,7,8-tetrahydrofolate + FAD = TRNA containing uridine at position 54 + (6R)-5,10-methylene-5,6,7,8-tetrahydrofolate + FADH2
Not balanced or not checked.
Compounds:
- TRNA containing ribothymidine at position 54 (MNXM1094316; biggM:trnarib)
- (6S)-5,6,7,8-tetrahydrofolate (MNXM1103936; chebi:57453), C19H21N7O6, charge -2, SMILES NC1=NC2=C(N[C@@H](CNC3=CC=C(C(=O)N[C@@H](CCC(=O)[O-])C(=O)[O-])C=C3)CN2)C(=O)N1
- FAD (MNXM1364149; chebi:57692), C27H33N9O15P2, charge 0, SMILES CC1=CC2=C(C=C1C)N(C[C@H](O)[C@H](O)[C@H](O)COP(=O)(O)OP(=O)(O)OC[C@H]1O[C@@H](N3C=NC4=C3N=CN=C4N)[C@H](O)[C@@H]1O)C1=NC(=O)NC(=O)C1=N2
- TRNA containing uridine at position 54 (MNXM1094320; biggM:trnauri)
- (6R)-5,10-methylene-5,6,7,8-tetrahydrofolate (MNXM1102150; chebi:15636), C20H21N7O6, charge -2, SMILES NC1=NC2=C(C(=O)N1)N1CN(C3=CC=C(C(=O)N[C@@H](CCC(=O)[O-])C(=O)[O-])C=C3)C[C@H]1CN2
- FADH2 (MNXM1105762; chebi:58307), C27H33N9O15P2, charge -2, SMILES CC1=CC2=C(C=C1C)N(C[C@H](O)[C@H](O)[C@H](O)COP(=O)([O-])OP(=O)([O-])OC[C@H]1O[C@@H](N3C=NC4=C3N=CN=C4N)[C@H](O)[C@@H]1O)C1=C(N2)C(=O)NC(=O)N1

The same reaction in each source database:
- BiGG: Flavin adenine dinucleotide oxidized + 5,6,7,8-Tetrahydrofolate + TRNA containing ribothymidine at position 54 = Flavin adenine dinucleotide reduced + 5,10-Methylenetetrahydrofolate + TRNA containing uridine at position 54

Names: Methylenetetrahydrofolate---tRNA-(uracil54-C5)-methyltransferase (FADH2-oxidizing)

Source identifiers: BiGG MTHFtURAMT
MetaNetX MNXR159726
